Reaction: L-threonine + L-cysteine + L-tyrosine = Tyrosyl-Cysteinyl-Threonine + 2 H2O
Mass and charge balanced.
Compounds:
- L-threonine (MNXM142; chebi:57926), C4H9NO3, charge 0, SMILES C[C@@H](O)[C@H]([NH3+])C(=O)[O-]
- L-cysteine (MNXM738068; chebi:35235), C3H7NO2S, charge 0, SMILES [NH3+][C@@H](CS)C(=O)[O-]
- L-tyrosine (MNXM76; chebi:58315), C9H11NO3, charge 0, SMILES [NH3+][C@@H](CC1=CC=C(O)C=C1)C(=O)[O-]
- Tyrosyl-Cysteinyl-Threonine (MNXM744963; biggM:tyrcysthr), C16H23N3O6S, charge 0, SMILES C[C@@H](O)[C@@H](NC(=O)[C@H](CS)NC(=O)[C@H](N)CC1=CC=C(O)C=C1)C(=O)O
- H2O (WATER; mnx:WATER), H2O, charge 0, SMILES [H]O[H]

The same reaction in each source database:
- BiGG: L-Cysteine + L-Threonine + L-Tyrosine = 2 H2O H2O + Tyrosyl-Cysteinyl-Threonine
- VMH: 2 Water + Tyrosyl-Cysteinyl-Threonine => L-cysteine + L-threonine + L-tyrosine

Names: Metabolism (Formation/Degradation) of TyrCysThr

Source identifiers: BiGG TYRCYSTHRr, VMH TYRCYSTHRr
MetaNetX MNXR163140
